Organism: Shewanella pealeana (strain ATCC 700345 / ANG-SQ1)

Sub-pathway: adenosylcobalamin from cob(II)yrinate a,c-diamide
Step 7 of 7: Adenosylcobinamide-GDP ribazoletransferase, gene cobS (Spea_3379), UniProt A8H806, EC 2.7.8.26
  alpha-ribazole + adenosylcob(III)inamide-GDP = adenosylcob(III)alamin + GMP + H(+) [RHEA:16049]
  alpha-ribazole 5'-phosphate + adenosylcob(III)inamide-GDP = adenosylcob(III)alamin 5'-phosphate + GMP + H(+) [RHEA:23560]
  Cofactors: Mg(2+)
  Location: Cell inner membrane; Multi-pass membrane protein
  Evidence for the pathway: by sequence model

Pathway: adenosylcobalamin biosynthesis (cofactor biosynthesis) in Shewanella pealeana (strain ATCC 700345 / ANG-SQ1).
